# rplL regulon

Organism: Bacillus subtilis subsp. subtilis str. 168
Source: Abasy Atlas

Repressed targets (2):
- rplL (BSU01050), 50S ribosomal protein L7/L12: weak evidence
- rplJ (BSU01040), 50S ribosomal protein L10: weak evidence

Regulator gene: BSU01050, ribosomal protein L12 (BL9)
